Signed pathway graph from Reactome. Organism: Homo sapiens.

ATP activates or gives rise to (+) Dephospho-CoA; (R)-4'-Phosphopantothenoyl-L-cysteine; AMP; PPi; D-4'-Phosphopantothenate; CoA; ADP
L-Cysteine activates or gives rise to (+) (R)-4'-Phosphopantothenoyl-L-cysteine; AMP; PPi
COASY activates or gives rise to (+) PPi; ADP
Pantothenate activates or gives rise to (+) ADP; D-4'-Phosphopantothenate
PANK1;3;4 activates or gives rise to (+) ADP
PANK2 activates or gives rise to (+) D-4'-Phosphopantothenate
D-4'-Phosphopantothenate activates or gives rise to (+) (R)-4'-Phosphopantothenoyl-L-cysteine; AMP; PPi
(R)-4'-Phosphopantothenoyl-L-cysteine activates or gives rise to (+) Phosphopantetheine; CO2
Phosphopantetheine activates or gives rise to (+) Dephospho-CoA; PPi
Dephospho-CoA activates or gives rise to (+) CoA; ADP
PPC synthase homodimer activates or gives rise to (+) PPi
PPCDC homotrimer (FMN cofactor) activates or gives rise to (+) CO2
UniProt:P16260 SLC25A16 subunit 1 332 1-332 activates or gives rise to (+) CoA

Genes (4): COASY, PANK2, PPCDC, SLC25A16

Pathway: Coenzyme A biosynthesis